Biosynthesis of FR901483 in Cladobotryum sp.

Organism: Cladobotryum sp. (NCBI taxon 2040732)
Biosynthetic class: NRPS, Type I
Locus: MW322046.1. Evidence linking the locus to the compound: Heterologous expression
Annotation: completeness unknown, quality questionable.

Compounds
- FR901483

Genes, in cluster order
- QQO98476.1: FrzF. predicted role: biosynthetic, additional
- QQO98477.1: FrzE
- QQO98478.1: FrzH
- QQO98479.1: FrzG. predicted role: biosynthetic, additional; domains PhyH
- QQO98480.1: FrzJ. predicted role: biosynthetic, additional; domains APH
- QQO98481.1: FrzL. predicted role: biosynthetic, additional; domains p450
- QQO98482.1: FrzC. predicted role: biosynthetic, additional; domains p450
- QQO98483.1: FrzD. predicted role: biosynthetic, additional
- QQO98484.1: FrzI. predicted role: biosynthetic, additional; domain order PKS_KR
- QQO98485.1: FrzA. predicted role: biosynthetic; domain order AMP-binding - PCP - TD
- QQO98486.1: FrzB. predicted role: other
- QQO98487.1: FrzK. predicted role: biosynthetic, additional; domains GATase_7

References: PMID 33372776, doi:10.1021/jacs.0c12352